A drug

Properties
- Formula: C10H11ClFN5O3
- Exact mass: 303.0534
- Mol weight: 303.68

Efficacy
- Antineoplastic, Antimetabolite

Diseases
- Acute lymphoblastic leukemia

Targets
- RRM1
- POLA

Pathways of the targets
- Purine metabolism (hsa00230)
- Pyrimidine metabolism (hsa00240)
- DNA replication (hsa03030)

Class
- Antineoplastic
- DG02018  Antimetabolite
- DG01958  Nucleic acid derivative, antineoplastic
- DG01439  Arabinofuranosyl type antineoplastic

The drug described above: Clofarabine (JAN/USAN/INN)
KEGG drug D03546
Also called: Clolar (TN)

Classification
- Anatomical Therapeutic Chemical (ATC) classification > L ANTINEOPLASTIC AND IMMUNOMODULATING AGENTS > L01 ANTINEOPLASTIC AGENTS > L01B ANTIMETABOLITES > L01BB Purine analogues > L01BB06 Clofarabine
- USP drug classification > Antineoplastics > Antimetabolites > Clofarabine
- Therapeutic category of drugs in Japan > 4  Agents affecting cellular function > 42  Antineoplastics > 422  Antimetabolites > 4229  Others
- Drug groups > Antineoplastic > DG02018  Antimetabolite > DG01958  Nucleic acid derivative, antineoplastic > DG01439  Arabinofuranosyl type antineoplastic
- Drug classes > Antineoplastic > DG02018  Antimetabolite
- Target-based classification of drugs > Enzymes > Oxidoreductases (EC1) > Ribonucleoside-diphosphate reductase > RRM1
- Target-based classification of drugs > Enzymes > Transferases (EC2) > DNA polymerase > POLA
- New drug approvals in the USA [br08319.html] > New molecular entities and new therapeutic biological products
- New drug approvals in Europe [br08329.html] > European public assessment reports (EPAR) authorised medicine
- New drug approvals in Japan [br08318.html] > Drugs with new active ingredients
- New drug approvals in the USA, Europe and Japan [br08328.html] > Approval dates by FDA, EMA and PMDA

Comment
- Therapeutic category: 4229
- ATC code: L01BB06
- Product: D03546<JP/US>

Cross-references
- CAS: 123318-82-1
- PubChem: 47205855
- PDB-CCD: CFB[PDBj]
- LigandBox: D03546
- NIKKAJI: J457.798A
